MNXR177545: RXN-9678.c

Reaction: 2 D-phenylalanyl-L-prolyl-L-valyl-L-ornithyl-L-leucyl-[NRPS-pcp] (MNXM11727) = 2 H(+) (MNXM1) + 2 NRPS-PCP-Proteins (MNXM588186) + gramicidin S (MNXM98438)
Mass and charge balanced.
Compounds:
- D-phenylalanyl-L-prolyl-L-valyl-L-ornithyl-L-leucyl-[NRPS-pcp] (MNXM11727; metacycM:Gramicidin-Pentapeptidyl-Acps), C44H73N9O13PS*2, charge 1, SMILES [*]N[C@@H](COP(=O)([O-])OCC(C)(C)[C@@H](O)C(=O)NCCC(=O)NCCSC(=O)[C@H](CC(C)C)NC(=O)[C@H](CCC[NH3+])NC(=O)[C@@H](NC(=O)C1CCCN1C(=O)[C@H]([NH3+])CC1=CC=CC=C1)C(C)C)C([*])=O
- H(+) (MNXM1; mnx:PROTON), H, charge 1, SMILES [H+]
- NRPS-PCP-Proteins (MNXM588186; seedM:cpd27663), C14H26N3O8PS*2, charge 0, SMILES [*][NH2+][C@@H](COP(=O)([O-])OCC(C)(C)[C@@H](O)C(=O)NCCC(=O)NCCS)C([*])=O
- gramicidin S (MNXM98438; chebi:5530), C60H92N12O10, charge 0, SMILES CC(C)C[C@@H]1NC(=O)[C@H](CCCN)NC(=O)[C@H](C(C)C)NC(=O)[C@@H]2CCCN2C(=O)[C@@H](CC2=CC=CC=C2)NC(=O)[C@H](CC(C)C)NC(=O)[C@H](CCCN)NC(=O)[C@H](C(C)C)NC(=O)[C@@H]2CCCN2C(=O)[C@@H](CC2=CC=CC=C2)NC1=O

The same reaction in each source database:
- ModelSEED rxn25766 (RXN-9678.c): 2 5-amino-2-(2-{[1-(2-amino-3-phenylpropanoyl)pyrrolidin-2-yl]formamido}-3-methylbutanamido)-N-(5-methyl-2-oxohexan-3-yl)pentanamide-[acp] = Gramicidin S + 2 NRPS-PCP-Proteins
